Caption: STATs signaling governing injury-repair balance in AP. In STAT3 axis (left), IL-22, IL-10, and IL-6 positively regulate JAK1 or JAK2 and thereby upregulate STAT3 activity. PPAR-γ functions as a connecting positive modulator across the parallel STAT3 branches. Intracellularly, p-STAT3 (Ser727) and p-STAT3 (Tyr705) were increased. Functionally, STAT3 activation enhances epithelial protection and tissue repair; in parallel, it upregulates chemokine production and inflammatory amplification, which increases macrophage and neutrophil recruitment and may progress to ALI and MODS. In STAT1 axis (right), IFN-γ activates JAK1/STAT1 pathway while SOCS1 negatively regulates this pathway. A second route involves PIAS1, which negatively regulates STAT1; miR-92a-3p downregulates PIAS1, then net-upregulating STAT1. Intracellular readouts show increased acetylation and phosphorylation of STAT1. Downstream, STAT1 activation upregulates NF-κB and COX-2 signaling and induces IL-17 as well as the pro-apoptotic mediators FasL, TRAIL, and Bax, culminating in SIRS and apoptosis. Standard arrows denote positive regulation (upregulation/activation) and T-shaped lines denote negative regulation (downregulation/inhibition). Abbreviations: Ac, acetylation; ALI, acute lung injury; AP, acute pancreatitis; Bax, Bcl-2-associated X protein; COX-2, cyclooxygenase-2; FasL, Fas ligand; IFN-γ, interferon-gamma; IL, Interleukin; JAK, janus kinase; miR, microRNA; MODS, multiple-organ dysfunction syndrome; NF-κB, nuclear factor kappa-B; P, phosphorylation; PIAS1, protein inhibitor of activated STAT1; PPAR-γ, peroxisome proliferator-activated receptor gamma; SIRS, systemic inflammatory response syndrome; SOCS1, suppressor of cytokine signaling 1; STAT, signal transducer and activator of transcription; TRAIL, tumor necrosis factor-related apoptosis-inducing ligand
Paper: STATs Signaling Pathways in Acute Pancreatitis: Mechanisms and Regulation. Yang Peng, et al. Int J Med Sci. 2026;23(5). PMC13133885, F2
Pathway figure: STATs signaling governing injury-repair balance in AP
